The Integrin (Integrin) Family (TC 8.A.54)
==========================================

Transporter Classification Database family. Class 8: Accessory Factors Involved in Transport; subclass 8.A: Auxiliary transport proteins.

Integrins are transmembrane receptors that mediate cell-cell and cell-extracellular matrix interactions, which regulate numerous intracellular signals and biological functions under physiological conditions. They interlink the nucleus and plasma membrane, control tumor cell growth and progression, and determine cell motility (Madrazo et al. 2017). They play important roles in cell-cell interactions, for example, promoting fusion of sperm and egg cells during mammalian fertilization (Klinovska et al. 2014). Integrin alpha-1/beta-1 is a receptor for laminin and collagen. It recognizes the proline-hydroxylated sequence G-F-P-G-E-R in collagen. They are involved in anchorage-dependent, negative regulation of EGF-stimulated cell growth.

Integrins alpha-1/beta-1, alpha-2/beta-1, alpha-10/beta-1 and alpha-11/beta-1 are receptors for collagen. Integrins alpha-1/beta-1 and alpha-2/beta-2 recognize the proline-hydroxylated sequence G-F-P-G-E-R in collagen. Integrins alpha-2/beta-1, alpha-3/beta-1, alpha-4/beta-1, alpha-5/beta-1, alpha-8/beta-1, alpha-10/beta-1, alpha-11/beta-1 and alpha-V/beta-1 are receptors for fibronectin. Alpha-4/beta-1 recognizes one or more domains within the alternatively spliced CS-1 and CS-5 regions of fibronectin. Integrin alpha-5/beta-1 is a receptor for fibrinogen.

Integrin alpha-1/beta-1as well as alpha-2/beta-1, alpha-6/beta-1 and alpha-7/beta-1 are receptors for lamimin. Integrin alpha-4/beta-1 is a receptor for VCAM1. It recognizes the sequence Q-I-D-S in VCAM1. Integrin alpha-9/beta-1 is a receptor for VCAM1, cytotactin and osteopontin. It recognizes the sequence A-E-I-D-G-I-E-L in cytotactin. Integrin alpha-3/beta-1 is a receptor for epiligrin, thrombospondin and CSPG4. Alpha-3/beta-1 may mediate with LGALS3 the stimulation by CSPG4 of endothelial cells migration. Integrin alpha-V/beta-1 is a receptor for vitronectin. Beta-1 integrins recognize the sequence R-G-D in a wide array of ligands. Isoform 2 interferes with isoform 1 resulting in a dominant negative effect on cell adhesion and migration. Integrin alpha-3/beta-1 provides a docking site for FAP (seprase) at invadopodia plasma membranes in a collagen-dependent manner and hence may participate in the adhesion, formation of invadopodia and matrix degradation processes, promoting cell invasion.

Binding of tauroursodeoxycholate (TUDC) to alpha5beta1-integrin, the beta1-integrin subunit becomes activated through a conformational change, thereby triggering integrin signaling. This triggers choleresis through a coordinated insertion of the sodium-taurocholate cotransporting polypeptide (TC# 2.A.28.1.2) into the basolateral membrane and of the bile salt export pump (TC# 3.A.1 201.2) into the canalicular membrane (Häussinger and Kordes 2017). The integrin β1 tail plays a key role in regulating the composition and function of tight and adherens junctions that define the paracellular transport properties of terminally differentiated renal proximal tubule epithelial cells (Elias et al. 2014).

Integrins enable cells to respond to their environment. Most integrins are heterodimers, comprising alpha and beta type I transmembrane glycoprotein chains with large extracellular domains and short cytoplasmic tails. Integrins deliver signals through multiprotein complexes at the cell surface, which interact with cytoskeletal and signaling proteins to influence gene expression, cell proliferation, morphology, and migration (Siegers 2018).

Spatiotemporal control of integrin-mediated cell adhesion to the extracellular matrix (ECM) is critical for physiological and pathological events in multicellular organisms. Regulation of integrin adhesive function and signaling relies on the modulation of both conformation and traffic. Indeed, integrins exist in a dynamic equilibrium between a bent/closed (inactive) and an extended/open (active) conformation, respectively endowed with low and high affinity for ECM ligands (Mana et al. 2020). Detachment from the ECM and conformational inactivation are not mandatory for integrin to get endocytosed and trafficked. Specific transmembrane and cytosolic proteins involved in the control of ECM proteolytic fragment-bound active integrin internalization and recycling exist. In the complex masterplan that governs cell behavior, active integrin traffic is key to the turnover of ECM polymers and adhesion sites, the polarized secretion of endogenous ECM proteins and modifying enzymes, the propagation of motility and survival endosomal signals, and the control of cell metabolism (Mana et al. 2020).